Organism: Homo sapiens

Regulation collected from pathway and interaction resources:
IKBKB (Inhibitor of nuclear factor kappa-B kinase subunit beta) inhibits [this gene product] [HINT, Lit-BM-17, PhosphoSite, SIGNOR; PMID 19656241, 31950832, 23636414]
CHUK (Inhibitor of nuclear factor kappa-B kinase subunit alpha) inhibits [this gene product] [HINT, PhosphoSite, SIGNOR; PMID 19656241, 31950832]
ERN1 (Serine/threonine-protein kinase/endoribonuclease IRE1) acts on [this gene product] [HPRD, Lit-BM-17, PhosphoPoint; PMID 15234121, 17951406]
MAPKAPK2 (MAP kinase-activated protein kinase 2) acts on [this gene product] [PhosphoSite, REACH; PMID 34244488]
NRBP1 (Nuclear receptor-binding protein) inhibits [this gene product] [Lit-BM-17, Wang; PMID 17052710]
PPARG (Peroxisome proliferator-activated receptor gamma) inhibits [this gene product] [HPRD, Wang; PMID 15604093]
Signalling regulators without a cited paper, each inhibits [this gene product]: ASPH [Wang]
Signalling regulators without a cited paper, each acts on [this gene product]: ATM [PhosphoSite]
Signalling regulators without a cited paper, each activates [this gene product]: ERBB2 [Wang]
TCF7L2 (Transcription factor 7-like 2) induces transcription of [this gene product] [NTNU.Curated, Pavlidis2021; PMID 18593980, 21935931]
CEBPA (CCAAT/enhancer-binding protein alpha) induces transcription of [this gene product] [IntAct, Pavlidis2021, DoRothEA confidence D; PMID 21689417]
CEBPB (CCAAT/enhancer-binding protein beta) induces transcription of [this gene product] [ExTRI, IntAct, NTNU.Curated, Pavlidis2021, DoRothEA confidence D; PMID 21689417]
CTNNB1 (Catenin beta-1) induces transcription of [this gene product] [Pavlidis2021; PMID 18593980]
GATA1 (Erythroid transcription factor) induces transcription of [this gene product] [ExTRI, IntAct, NTNU.Curated, Pavlidis2021, TRRUST, DoRothEA confidence A; PMID 21689417]
PPARG (Peroxisome proliferator-activated receptor gamma) represses transcription of [this gene product] [ExTRI, GEREDB, NTNU.Curated; PMID 18593980]
SP1 (Transcription factor Sp1) induces transcription of [this gene product] [ExTRI, NTNU.Curated, Pavlidis2021; PMID 18593980]
STAT3 (Signal transducer and activator of transcription 3) induces transcription of [this gene product] [ExTRI, IntAct, NTNU.Curated, Pavlidis2021, TRRUST, DoRothEA confidence A; PMID 21689417]
TCF4 (Transcription factor 4) induces transcription of [this gene product] [ExTRI, NTNU.Curated; PMID 18593980]
hsa-miR-24-3p targets the mRNA of [this gene product] [miRTarBase; PMID 27157611]
Phosphorylation at Ser177 by MAPKAPK2 [PhosphoSite, REACH; PMID 34244488]
Phosphorylation at Ser201 by IKBKB [PhosphoSite, SIGNOR; PMID 31950832]; CHUK [PhosphoSite, SIGNOR; PMID 31950832]
Phosphorylation at Thr205 by IKBKB [PhosphoSite, SIGNOR; PMID 31950832]; CHUK [PhosphoSite, SIGNOR; PMID 31950832]
Phosphorylation at Ser320 by ATM [PhosphoSite]
Binding partners, no direction known: BCL3 [HPRD, SPIKE; PMID 10362352, 16713569]; COPS2 [HINT, HPRD, Lit-BM-17; PMID 10903862, 19615732, 20399188, 25043011, 26976604, 27029275, 31444342, 32034103, 33961781, 38332366, 11285227, 11337588, 16045761, 16624822, 18850735, 21145461, 23408908, 26186194]; COPS3 [HINT, HPRD, InnateDB, IntAct; PMID 19615732, 20399188, 24421388, 25043011, 27029275, 31444342, 32034103, 33961781, 11285227, 11337588, 9535219]; COPS4 [HINT, HPRD; PMID 19615732, 20399188, 23086934, 25043011, 27029275, 31444342, 32034103, 33961781, 38332366, 11285227, 11337588, 14647295, 9707402]; [this gene product] [HINT, NetPath; PMID 23288897, 23583719, 27029275, 32034103, 11818334, 14993265]; COPS6 [HINT, HPRD, InnateDB, IntAct, Lit-BM-17, SPIKE; PMID 11285227, 11337588, 12220626, 19141280, 19615732, 20399188, 21625211, 25043011, 25144743, 27029275, 31444342, 32034103, 33961781, 38332366, 21145461, 18850735, 26186194, 16713569]; COPS7A [HINT, HPRD, Lit-BM-17; PMID 10903862, 11285227, 11337588, 19615732, 20399188, 25043011, 26496610, 27029275, 33961781, 12628923, 17403899, 17429597, 18850735, 19656241, 21145461, 26186194, 27833851]; COPS8 [HINT, HPRD; PMID 19615732, 20399188, 25043011, 27029275, 31444342, 33961781, 38332366, 11285227, 11337588]; CUL1 [BioGRID, HINT, InnateDB; PMID 24973710, 26265931, 27774986, 19141280, 19615732, 21145461, 22956996, 22959436, 25144743, 31950832, 36037385, 16036220]; CUL2 [HINT, InnateDB; PMID 19615732, 22956996, 31444342, 36037385, 36805027, 21145461]; CUL3 [BioGRID, HINT, InnateDB, IntAct; PMID 29897280, 19615732, 32047038, 33961781, 37207277, 38332366, 21145461]; CUL4A [HINT, InnateDB; PMID 12732143, 19615732, 22956996, 26976604, 27029275, 32047038, 33961781, 21145461]; CUL4B [HINT, InnateDB; PMID 19615732, 23238014, 26496610, 30945288, 31973889, 33961781, 21145461]; GFER [BioGRID, HINT, HPRD, IntAct, Lit-BM-17, SPIKE; PMID 15304329, 11709497, 14500725, 16713569]; GFI1B [HPRD, SPIKE; PMID 16713569]; GPS1 [HINT, HPRD, InnateDB, IntAct; PMID 19444310, 19615732, 20399188, 24421388, 27029275, 32034103, 33961781, 11285227, 11337588]; HTR6 [InnateDB, Lit-BM-17; PMID 20093369]; ITGB2 [InnateDB, Lit-BM-17; PMID 10766246]; JUND [HPRD, SPIKE; PMID 8837781, 16713569]; MAP2K2 [Lit-BM-17, SPIKE; PMID 18624398, 20936779]; MAP3K11 [SPIKE; PMID 20936779]; MAP3K3 [SPIKE; PMID 20936779]; MAP3K7 [SPIKE; PMID 20936779]; MAP4K3 [SPIKE; PMID 20936779]; MAP4K5 [SPIKE; PMID 20936779]; MAX [SPIKE; PMID 20936779]; MEF2C [SPIKE; PMID 20936779]; MEF2D [SPIKE; PMID 20936779]; MIF [HINT, HPRD, InnateDB, Lit-BM-17, SPIKE; PMID 11089976, 15757663, 16713569]; NEDD8 [HINT, InnateDB; PMID 19615732, 25144743, 31444342, 34642328, 38332366, 21145461]
Binding partners, no direction known: PGR [Lit-BM-17, SPIKE; PMID 10722692, 19180539]; PPP1CC [HINT, Lit-BM-17; PMID 21382349, 23080069, 21145461]; RACK1 [Lit-BM-17, SPIKE; PMID 18624398, 21145461]; RNF139 [HPRD, SPIKE; PMID 12032852, 16713569]; RORA [HPRD, InnateDB; PMID 15604093]; S100A7 [BioGRID, HINT, HPRD, Lit-BM-17, SPIKE; PMID 30203426, 12702588, 15994944, 16713569]; SMAD2 [HPRD, SPIKE; PMID 15231748, 16713569]; SREBF2 [SPIKE; PMID 20936779]; TRAF2 [InnateDB, NetPath; PMID 16936264]; TXN [BioGRID, HPRD, IntAct, Lit-BM-17, SPIKE; PMID 28270496, 15480426, 21145461, 17145710]; UCHL1 [HPRD, Lit-BM-17, SPIKE; PMID 12082530, 16713569]; WNK1 [SPIKE; PMID 20936779]; YWHAG [SPIKE; PMID 20936779]; YWHAZ [Lit-BM-17, SPIKE; PMID 20936779, 21145461]

Intercellular roles and location: intracellular
NetPath pathways: Transforming growth factor beta (TGF-beta) receptor; Tumor necrosis factor (TNF) alpha
SignaLink pathways: JAK/STAT

Target: COPS5
Identifier: Q92905
Protein name: COP9 signalosome complex subunit 5